Apolipoprotein C‐II induces EMT to promote gastric cancer peritoneal metastasis via PI3K/AKT/mTOR pathway
Apolipoprotein C‐II induces EMT to promote gastric cancer peritoneal metastasis via PI3K/AKT/mTOR pathway. Chao Wang, et al. Clin Transl Med. 2021 Aug;11(8):e522. PMC8351524, F9

Schematic figure for the findings in the present study

Candidate Homo sapiens genes, from OCR of the figure and alias matching: GC, HLA-DRB1, ENG, MMP9, MMP2
